Text mining of the figure suggests these Homo sapiens genes: FADD, IRF3, TRAF3

Caption: Viruses such as EMCV and CVB cause diabetes in mice. Polymorphisms in MDA5, a sensor for β-cell tropic viruses such as CVB and EMCV-D, have been linked to the development of human T1D. In virus-induced diabetes, activation of the MDA5 pathway in DCs and macrophages triggers IFN-I responses, which inhibits viral replication and prevents βcell injury. On the other hand, in autoimmune diabetes, MDA5 signaling might elicit excessive IFN-I production that could induce apoptosis of β-cells and promote presentation of β-cell antigens to autoreactive T cells by islet-resident DCs (). IFN-I is also capable of activating autoreactive T cells directly in an antigen non-specific fashion.
Paper: dsRNA sensors and plasmacytoid dendritic cells in host defense and autoimmunity. Yaming Wang, et al. Immunol Rev. ;243(1):74-90. PMC3170087, F4
Pathway figure: dsRNA sensors and plasmacytoid dendritic cells in host defense and autoimmunity
